pten dependent cell cycle arrest and apoptosis

Organism: Homo sapiens
Source: BioCarta (as imported by the Pathway Interaction Database) ptenpathway

Outcomes:
- cell survival: activated by: FKHRL1 (FOXO3) {active}
- apoptosis: activated by: p27 (CDKN1B)
- apoptosis: activated by: FAS L (FASLG)
- cell migration: activated by: p130CAS (BCAR1) {active}

Steps (the source gives no order; links and order are inferred where one step's product is used by another):

1.
Reaction: PI3K => PI3K {active}
Catalyst: GF/GF R
Where:
  PI3K = complex of PI3K regulatory subunit polypeptide 1 (PIK3R1), phosphatidylinositol-4,5-bisphosphate 3-kinase (PIK3CA)
  PI3K {active} = complex of PI3K regulatory subunit polypeptide 1 (PIK3R1), phosphatidylinositol-4,5-bisphosphate 3-kinase (PIK3CA)
  GF/GF R = complex of GF R, GF
Leads to: step 2

2.
Reaction: PIP2 => PIP3
Catalyst: PI3K {active}
Leads to: step 3, step 4, step 6

3.
Reaction: PIP3 => PIP2
Catalyst: phosphatidylinositol-3,4,5-trisphosphate 3-phosphohydrolase (PTEN)
Leads to: step 2

4.
Reaction: PDK2 => PDK2 {active}
Catalyst: PIP3
Leads to: step 5

5.
Reaction: AKT (AKT1) => AKT (AKT1) {active}
Catalyst: PDK2 {active}
Leads to: step 9, apoptosis, cell survival

6.
Reaction: ILK => ILK {active}
Catalyst: PIP3
Leads to: step 8

7.
Reaction: ILK => ILK {active}
Catalyst: Integrin-beta/SHC/SOS-1/GRB2
Where:
  Integrin-beta/SHC/SOS-1/GRB2 = complex of SHC (SHC1), Integrin-beta (ITGB1), GRB2, Sos1
Leads to: step 8

8.
Reaction: AKT (AKT1) => AKT (AKT1) {active}
Catalyst: ILK {active}
Leads to: step 9, apoptosis, cell survival

9.
Reaction: FKHRL1 (FOXO3) => FKHRL1 (FOXO3) {active}
Location: cytoplasm
Catalyst: AKT (AKT1) {active}
Leads to: cell survival

10.
Reaction: FAK (PTK2) => FAK (PTK2) {active}
Catalyst: Integrin-beta/SHC/SOS-1/GRB2
Leads to: step 11

11.
Reaction: p130CAS (BCAR1) => p130CAS (BCAR1) {active}
Catalyst: FAK (PTK2) {active}
Leads to: cell migration

12. Transport
Reaction: FKHRL1 (FOXO3) [cytoplasm] => FKHRL1 (FOXO3) [nucleus]
Leads to: step 13, step 14

13. Gene expression
Product: FAS L (FASLG)
Activated by: FKHRL1 (FOXO3) [nucleus]
Leads to: apoptosis

14. Gene expression
Product: p27 (CDKN1B)
Activated by: FKHRL1 (FOXO3) [nucleus]
Leads to: apoptosis

15.
Reaction: Integrin-beta/SHC/SOS-1/GRB2 => Integrin-beta/SHC/SOS-1/GRB2 {inactive}
Catalyst: phosphatidylinositol-3,4,5-trisphosphate 3-phosphohydrolase (PTEN)
Where:
  Integrin-beta/SHC/SOS-1/GRB2 {inactive} = complex of SHC (SHC1), Integrin-beta (ITGB1), GRB2, Sos1

16.
Reaction: FAK (PTK2) => FAK (PTK2) {inactive}
Catalyst: phosphatidylinositol-3,4,5-trisphosphate 3-phosphohydrolase (PTEN)

Participating genes (15): AKT1, BCAR1, CDKN1B, FASLG, FOXO3, GRB2, ILK, ITGB1, PDK2, PIK3CA, PIK3R1, PTEN, PTK2, SHC1, SOS1